2 Acetyl-CoA = CoA + Acetoacetyl-CoA ( Pyruvate metabolism )

Organism: Homo sapiens
Source: INOH (Pathway Commons 12) MI0021696

Steps:

(1) Transference
Equation: CoA + Acetoacetyl-CoA <=> 2 Acetyl-CoA
Takes place in: cell
Catalysed by: ACAT1 | ACAT2
Where:
  CoA = coenzyme A
Follows, from another pathway: Acetyl-CoA + Dihydro-lipoamide = CoA + 6-S-Acetyl-dihydro-lipoamide ( Pyruvate metabolism )

Members (2): ACAT1, ACAT2